Drug: Scopolia rhizome (JP19)
KEGG drug D06805
Also called: Scoolia (TN)

## Properties
- Source: Scopolia japonica, Scopolia carniolica, Scopolia parviflora
- Component: Hyoscyamine, Atropine, Scopolamine, Scopoletin, Scopolin, Scopoloside I, Scopoloside II

## Efficacy
- Analgesic, Antispasmodic

## Classification
- Therapeutic category of drugs in Japan > 5  Crude drugs and Chinese medicine formulations > 51  Crude drugs > 510  Crude drugs > 5100  Crude drugs
- Risk category of Japanese OTC drugs > Second-class OTC drugs > Inorganic and organic chemicals > Scopolia rhizome
- Crude drugs > Dicot plants: asterids > Solanaceae (nightshade family)
- Drugs listed in the Japanese Pharmacopoeia > Crude drugs

## Comment
- Solanaceae (nightshade family) Scopolia rhizome
- Major component: Atropine
- Therapeutic category: 5100
- Product: D06805<JP>

## Cross-references
- PubChem: 47208456
